Left side:
- L-glutamyl-tRNA(Gln): GENERIC:9684; reactive part 3'-(L-glutamate)adenylyl group (CHEBI:78520)
- ATP [ATP(4−)]: CHEBI:30616; formula C10H12N5O13P3, charge -4; SMILES Nc1ncnc2c1ncn2[C@@H]1O[C@H](COP(=O)([O-])OP(=O)([O-])OP(=O)([O-])[O-])[C@@H](O)[C@H]1O
Right side:
- 5-phospho-L-glutamyl-tRNA(Gln): GENERIC:15032; reactive part 3'-(5-phosphooxy-L-glutamate)adenylyl group (CHEBI:142449)
- ADP [ADP(3−)]: CHEBI:456216; formula C10H12N5O10P2, charge -3; SMILES Nc1ncnc2c1ncn2[C@@H]1O[C@H](COP(=O)([O-])OP(=O)([O-])[O-])[C@@H](O)[C@H]1O
Reaction SMILES (left to right): *P(=O)([O-])OC[C@H]1O[C@@H](N2C=NC3=C2N=CN=C3N)[C@H](O)[C@@H]1OC(=O)[C@@H]([NH3+])CCC(=O)[O-].NC1=NC=NC2=C1N=CN2[C@@H]1O[C@H](COP(=O)([O-])OP(=O)([O-])OP(=O)([O-])[O-])[C@@H](O)[C@H]1O>>*P(=O)([O-])OC[C@H]1O[C@@H](N2C=NC3=C2N=CN=C3N)[C@H](O)[C@@H]1OC(=O)[C@@H]([NH3+])CCC(=O)OP(=O)([O-])[O-].NC1=NC=NC2=C1N=CN2[C@@H]1O[C@H](COP(=O)([O-])OP(=O)([O-])[O-])[C@@H](O)[C@H]1O
Status: approved, chemically balanced.

Enzymes curated in Swiss-Prot (637 proteins, 633 organisms):
- Acaryochloris marina (strain MBIC 11017): gatB, Aspartyl/glutamyl-tRNA(Asn/Gln) amidotransferase subunit B (B0BZQ6; by sequence model)
- Acidiphilium cryptum (strain JF-5): gatB, Aspartyl/glutamyl-tRNA(Asn/Gln) amidotransferase subunit B (A5FWV7; by sequence model)
- Acinetobacter baylyi (strain ATCC 33305 / BD413 / ADP1): gatB, Aspartyl/glutamyl-tRNA(Asn/Gln) amidotransferase subunit B (Q6FDY4; by sequence model)
- Aedes aegypti (Yellowfever mosquito) (Culex aegypti): AAEL009908, Glutamyl-tRNA(Gln) amidotransferase subunit B, mitochondrial (Q16UG2; by sequence model)
- Aeropyrum pernix (strain ATCC 700893 / DSM 11879 / JCM 9820 / NBRC 100138 / K1): gatB, Aspartyl/glutamyl-tRNA(Asn/Gln) amidotransferase subunit B (Q9YB79; by sequence model)
- Afipia carboxidovorans (strain ATCC 49405 / DSM 1227 / KCTC 32145 / OM5) (Oligotropha carboxidovorans): gatB, Aspartyl/glutamyl-tRNA(Asn/Gln) amidotransferase subunit B (B6JFW6; by sequence model)
- Agathobacter rectalis (strain ATCC 33656 / DSM 3377 / JCM 17463 / KCTC 5835 / VPI 0990) (Eubacterium rectale): gatB, Aspartyl/glutamyl-tRNA(Asn/Gln) amidotransferase subunit B (C4ZHC0; by sequence model)
- Agrobacterium fabrum (strain C58 / ATCC 33970) (Agrobacterium tumefaciens (strain C58)): gatB, Aspartyl/glutamyl-tRNA(Asn/Gln) amidotransferase subunit B (Q8UFS3; by sequence model)
- Ajellomyces capsulatus (strain H143) (Darling's disease fungus) (Histoplasma capsulatum): HCDG_08617, Glutamyl-tRNA(Gln) amidotransferase subunit B, mitochondrial (C6HRN2; by sequence model)
- Ajellomyces dermatitidis (strain ER-3 / ATCC MYA-2586) (Blastomyces dermatitidis): BDCG_00769, Glutamyl-tRNA(Gln) amidotransferase subunit B, mitochondrial (C5G7E1; by sequence model)
- Albidiferax ferrireducens (strain ATCC BAA-621 / DSM 15236 / T118) (Rhodoferax ferrireducens): gatB, Aspartyl/glutamyl-tRNA(Asn/Gln) amidotransferase subunit B (Q21RH8; by sequence model)
- Alcanivorax borkumensis (strain ATCC 700651 / DSM 11573 / NCIMB 13689 / SK2): gatB, Aspartyl/glutamyl-tRNA(Asn/Gln) amidotransferase subunit B (Q0VS73; by sequence model)
- Alkalilimnicola ehrlichii (strain ATCC BAA-1101 / DSM 17681 / MLHE-1): gatB, Aspartyl/glutamyl-tRNA(Asn/Gln) amidotransferase subunit B (Q0ACB6; by sequence model)
- Anaeromyxobacter dehalogenans (strain 2CP-C): gatB, Aspartyl/glutamyl-tRNA(Asn/Gln) amidotransferase subunit B (Q2IH95; by sequence model)
- Anaeromyxobacter dehalogenans (strain ATCC BAA-258 / DSM 21875 / 2CP-1): gatB, Aspartyl/glutamyl-tRNA(Asn/Gln) amidotransferase subunit B (B8JBQ0; by sequence model)
- Anaeromyxobacter sp. (strain Fw109-5): gatB, Aspartyl/glutamyl-tRNA(Asn/Gln) amidotransferase subunit B (A7HIG8; by sequence model)
- Anaeromyxobacter sp. (strain K): gatB, Aspartyl/glutamyl-tRNA(Asn/Gln) amidotransferase subunit B (B4UIV0; by sequence model)
- Anaplasma marginale (strain Florida): gatB, Aspartyl/glutamyl-tRNA(Asn/Gln) amidotransferase subunit B (B9KI71; by sequence model)
- Anaplasma marginale (strain St. Maries): gatB, Aspartyl/glutamyl-tRNA(Asn/Gln) amidotransferase subunit B (Q5PB50; by sequence model)
- Anaplasma phagocytophilum (strain HZ): gatB, Aspartyl/glutamyl-tRNA(Asn/Gln) amidotransferase subunit B (Q2GKN0; by sequence model)
- Aquifex aeolicus (strain VF5): gatB, Aspartyl/glutamyl-tRNA(Asn/Gln) amidotransferase subunit B (O66766; by sequence model)
- Arabidopsis thaliana (Mouse-ear cress): GATB, Glutamyl-tRNA(Gln) amidotransferase subunit B, chloroplastic/mitochondrial (Q9FV81; by sequence model)
- Archaeoglobus fulgidus (strain ATCC 49558 / DSM 4304 / JCM 9628 / NBRC 100126 / VC-16): gatB, Aspartyl/glutamyl-tRNA(Asn/Gln) amidotransferase subunit B (O28164; by sequence model)
- Aromatoleum aromaticum (strain DSM 19018 / LMG 30748 / EbN1) (Azoarcus sp. (strain EbN1)): gatB, Aspartyl/glutamyl-tRNA(Asn/Gln) amidotransferase subunit B (Q5P4D1; by sequence model)
- Arthrobacter sp. (strain FB24): gatB, Aspartyl/glutamyl-tRNA(Asn/Gln) amidotransferase subunit B (A0JUI2; by sequence model)
- Arthroderma otae (strain ATCC MYA-4605 / CBS 113480) (Microsporum canis): MCYG_05531, Glutamyl-tRNA(Gln) amidotransferase subunit B, mitochondrial (C5FS59; by sequence model)
- Aspergillus clavatus (strain ATCC 1007 / CBS 513.65 / DSM 816 / NCTC 3887 / NRRL 1 / QM 1276 / 107): ACLA_039340, Glutamyl-tRNA(Gln) amidotransferase subunit B, mitochondrial (A1CKP5; by sequence model)
- Aspergillus fischeri (strain ATCC 1020 / DSM 3700 / CBS 544.65 / FGSC A1164 / JCM 1740 / NRRL 181 / WB 181) (Neosartorya fischeri): NFIA_065860, Glutamyl-tRNA(Gln) amidotransferase subunit B, mitochondrial (A1D6S8; by sequence model)
- Aspergillus flavus (strain ATCC 200026 / FGSC A1120 / IAM 13836 / NRRL 3357 / JCM 12722 / SRRC 167): AFLA_031190, Glutamyl-tRNA(Gln) amidotransferase subunit B, mitochondrial (B8N3N5; by sequence model)
- Aspergillus fumigatus (strain ATCC MYA-4609 / CBS 101355 / FGSC A1100 / Af293) (Neosartorya fumigata): AFUA_3G11440, Glutamyl-tRNA(Gln) amidotransferase subunit B, mitochondrial (Q4WY16; by sequence model)
- Aspergillus fumigatus (strain CBS 144.89 / FGSC A1163 / CEA10) (Neosartorya fumigata): AFUB_037730, Glutamyl-tRNA(Gln) amidotransferase subunit B, mitochondrial (B0XXK5; by sequence model)
- Aspergillus nidulans (strain FGSC A4 / ATCC 38163 / CBS 112.46 / NRRL 194 / M139) (Emericella nidulans): nempA, Glutamyl-tRNA(Gln) amidotransferase subunit B, mitochondrial (Q33446; by sequence model)
- Aspergillus niger (strain ATCC MYA-4892 / CBS 513.88 / FGSC A1513): An02g07260, Glutamyl-tRNA(Gln) amidotransferase subunit B, mitochondrial (A2QDI9; by sequence model)
- Aspergillus oryzae (strain ATCC 42149 / RIB 40) (Yellow koji mold): AO090003000698, Glutamyl-tRNA(Gln) amidotransferase subunit B, mitochondrial (Q2UKS0; by sequence model)
- Azoarcus olearius: gatB, Aspartyl/glutamyl-tRNA(Asn/Gln) amidotransferase subunit B (A1K1T3; by sequence model)
- Azorhizobium caulinodans (strain ATCC 43989 / DSM 5975 / JCM 20966 / LMG 6465 / NBRC 14845 / NCIMB 13405 / ORS 571): gatB, Aspartyl/glutamyl-tRNA(Asn/Gln) amidotransferase subunit B (A8ICV0; by sequence model)
- Azotobacter vinelandii (strain DJ / ATCC BAA-1303): gatB, Aspartyl/glutamyl-tRNA(Asn/Gln) amidotransferase subunit B (C1DQ36; by sequence model)
- Bacillus anthracis: gatB, Aspartyl/glutamyl-tRNA(Asn/Gln) amidotransferase subunit B (Q81ZE7; by sequence model)
- Bacillus anthracis (strain A0248): gatB, Aspartyl/glutamyl-tRNA(Asn/Gln) amidotransferase subunit B (C3PBQ5; by sequence model)
- Bacillus anthracis (strain CDC 684 / NRRL 3495): gatB, Aspartyl/glutamyl-tRNA(Asn/Gln) amidotransferase subunit B (C3L560; by sequence model)
- Bacillus cereus (strain 03BB102): gatB, Aspartyl/glutamyl-tRNA(Asn/Gln) amidotransferase subunit B (C1EV89; by sequence model)
- Bacillus cereus (strain AH187): gatB, Aspartyl/glutamyl-tRNA(Asn/Gln) amidotransferase subunit B (B7HSY1; by sequence model)
- Bacillus cereus (strain AH820): gatB, Aspartyl/glutamyl-tRNA(Asn/Gln) amidotransferase subunit B (B7JMB3; by sequence model)
- Bacillus cereus (strain ATCC 10987 / NRS 248): gatB, Aspartyl/glutamyl-tRNA(Asn/Gln) amidotransferase subunit B (Q73EK7; by sequence model)
- Bacillus cereus (strain ATCC 14579 / DSM 31 / CCUG 7414 / JCM 2152 / NBRC 15305 / NCIMB 9373 / NCTC 2599 / NRRL B-3711): gatB, Aspartyl/glutamyl-tRNA(Asn/Gln) amidotransferase subunit B (Q81IN2; by sequence model)
- Bacillus cereus (strain B4264): gatB, Aspartyl/glutamyl-tRNA(Asn/Gln) amidotransferase subunit B (B7H4W3; by sequence model)
- Bacillus cereus (strain G9842): gatB, Aspartyl/glutamyl-tRNA(Asn/Gln) amidotransferase subunit B (B7IUY0; by sequence model)
- Bacillus cereus (strain Q1): gatB, Aspartyl/glutamyl-tRNA(Asn/Gln) amidotransferase subunit B (B9J1N1; by sequence model)
- Bacillus cereus (strain ZK / E33L): gatB, Aspartyl/glutamyl-tRNA(Asn/Gln) amidotransferase subunit B (Q63GQ9; by sequence model)
- Bacillus cytotoxicus (strain DSM 22905 / CIP 110041 / 391-98 / NVH 391-98): gatB, Aspartyl/glutamyl-tRNA(Asn/Gln) amidotransferase subunit B (A7GKK4; by sequence model)
- Bacillus licheniformis (strain ATCC 14580 / DSM 13 / JCM 2505 / CCUG 7422 / NBRC 12200 / NCIMB 9375 / NCTC 10341 / NRRL NRS-1264 / Gibson 46): gatB, Aspartyl/glutamyl-tRNA(Asn/Gln) amidotransferase subunit B (Q65MP7; by sequence model)
- Bacillus mycoides (strain KBAB4) (Bacillus weihenstephanensis): gatB, Aspartyl/glutamyl-tRNA(Asn/Gln) amidotransferase subunit B (A9VRH8; by sequence model)
- Bacillus pumilus (strain SAFR-032): gatB, Aspartyl/glutamyl-tRNA(Asn/Gln) amidotransferase subunit B (A8FAS1; by sequence model)
- Bacillus subtilis (strain 168): gatB, Aspartyl/glutamyl-tRNA(Asn/Gln) amidotransferase subunit B (O30509; by sequence model)
- Bacillus thuringiensis (strain Al Hakam): gatB, Aspartyl/glutamyl-tRNA(Asn/Gln) amidotransferase subunit B (A0R922; by sequence model)
- Bacillus thuringiensis subsp. konkukian (strain 97-27): gatB, Aspartyl/glutamyl-tRNA(Asn/Gln) amidotransferase subunit B (Q6HP80; by sequence model)
- Bacillus velezensis (strain DSM 23117 / BGSC 10A6 / LMG 26770 / FZB42) (Bacillus amyloliquefaciens subsp. plantarum): gatB, Aspartyl/glutamyl-tRNA(Asn/Gln) amidotransferase subunit B (A7Z268; by sequence model)
- Bartonella bacilliformis (strain ATCC 35685 / KC583 / Herrer 020/F12,63): gatB, Aspartyl/glutamyl-tRNA(Asn/Gln) amidotransferase subunit B (A1USB4; by sequence model)
- Bartonella henselae (strain ATCC 49882 / DSM 28221 / CCUG 30454 / Houston 1) (Rochalimaea henselae): gatB, Aspartyl/glutamyl-tRNA(Asn/Gln) amidotransferase subunit B (Q6G3Y7; by sequence model)
- Bartonella quintana (strain Toulouse) (Rochalimaea quintana): gatB, Aspartyl/glutamyl-tRNA(Asn/Gln) amidotransferase subunit B (Q6FZK7; by sequence model)
- Bartonella tribocorum (strain DSM 28219 / CCUG 45778 / CIP 105476 / IBS 506): gatB, Aspartyl/glutamyl-tRNA(Asn/Gln) amidotransferase subunit B (A9ISC3; by sequence model)
- Bdellovibrio bacteriovorus (strain ATCC 15356 / DSM 50701 / NCIMB 9529 / HD100): gatB, Aspartyl/glutamyl-tRNA(Asn/Gln) amidotransferase subunit B (P61341; by sequence model)
- Beijerinckia indica subsp. indica (strain ATCC 9039 / DSM 1715 / NCIMB 8712): gatB, Aspartyl/glutamyl-tRNA(Asn/Gln) amidotransferase subunit B (B2IEA3; by sequence model)
- Bifidobacterium animalis subsp. lactis (strain AD011): gatB, Aspartyl/glutamyl-tRNA(Asn/Gln) amidotransferase subunit B (B8DSI2; by sequence model)
- Bifidobacterium longum (strain DJO10A): gatB, Aspartyl/glutamyl-tRNA(Asn/Gln) amidotransferase subunit B (B3DU31; by sequence model)
- Bifidobacterium longum (strain NCC 2705): gatB, Aspartyl/glutamyl-tRNA(Asn/Gln) amidotransferase subunit B (Q8G769; by sequence model)
- Bifidobacterium longum subsp. infantis (strain ATCC 15697 / DSM 20088 / JCM 1222 / NCTC 11817 / S12): gatB, Aspartyl/glutamyl-tRNA(Asn/Gln) amidotransferase subunit B (B7GTU7; by sequence model)
- Blastomyces gilchristii (strain SLH14081) (Blastomyces dermatitidis): BDBG_06294, Glutamyl-tRNA(Gln) amidotransferase subunit B, mitochondrial (C5JUE6; by sequence model)
- Bordetella avium (strain 197N): gatB, Aspartyl/glutamyl-tRNA(Asn/Gln) amidotransferase subunit B (Q2KU71; by sequence model)
- Bordetella bronchiseptica (strain ATCC BAA-588 / NCTC 13252 / RB50) (Alcaligenes bronchisepticus): gatB, Aspartyl/glutamyl-tRNA(Asn/Gln) amidotransferase subunit B (Q7WEV0; by sequence model)
- Bordetella parapertussis (strain 12822 / ATCC BAA-587 / NCTC 13253): gatB, Aspartyl/glutamyl-tRNA(Asn/Gln) amidotransferase subunit B (Q7W3H6; by sequence model)
- Bordetella pertussis (strain Tohama I / ATCC BAA-589 / NCTC 13251): gatB, Aspartyl/glutamyl-tRNA(Asn/Gln) amidotransferase subunit B (Q7VSN3; by sequence model)
- Bordetella petrii (strain ATCC BAA-461 / DSM 12804 / CCUG 43448 / CIP 107267 / Se-1111R): gatB, Aspartyl/glutamyl-tRNA(Asn/Gln) amidotransferase subunit B (A9I0H0; by sequence model)
- Borrelia duttonii (strain Ly): gatB, Aspartyl/glutamyl-tRNA(Asn/Gln) amidotransferase subunit B (B5RLS6; by sequence model)
- Borrelia garinii subsp. bavariensis (strain ATCC BAA-2496 / DSM 23469 / PBi) (Borreliella bavariensis): gatB, Aspartyl/glutamyl-tRNA(Asn/Gln) amidotransferase subunit B (Q661S6; by sequence model)
- Borrelia hermsii (strain HS1 / DAH): gatB, Aspartyl/glutamyl-tRNA(Asn/Gln) amidotransferase subunit B (B2S048; by sequence model)
- Borrelia recurrentis (strain A1): gatB, Aspartyl/glutamyl-tRNA(Asn/Gln) amidotransferase subunit B (B5RRF5; by sequence model)
- Borrelia turicatae (strain 91E135): gatB, Aspartyl/glutamyl-tRNA(Asn/Gln) amidotransferase subunit B (A1QZD3; by sequence model)
- Borreliella afzelii (strain PKo) (Borrelia afzelii): gatB, Aspartyl/glutamyl-tRNA(Asn/Gln) amidotransferase subunit B (Q0SNH1; by sequence model)
- Borreliella burgdorferi (strain ATCC 35210 / DSM 4680 / CIP 102532 / B31) (Borrelia burgdorferi): gatB, Aspartyl/glutamyl-tRNA(Asn/Gln) amidotransferase subunit B (O51316; by sequence model)
- Borreliella burgdorferi (strain ZS7) (Borrelia burgdorferi): gatB, Aspartyl/glutamyl-tRNA(Asn/Gln) amidotransferase subunit B (B7J1R6; by sequence model)
- Brachyspira hyodysenteriae (strain ATCC 49526 / WA1): gatB, Aspartyl/glutamyl-tRNA(Asn/Gln) amidotransferase subunit B (C0R214; by sequence model)
- Bradyrhizobium diazoefficiens (strain JCM 10833 / BCRC 13528 / IAM 13628 / NBRC 14792 / USDA 110): gatB, Aspartyl/glutamyl-tRNA(Asn/Gln) amidotransferase subunit B (Q89K31; by sequence model)
- Bradyrhizobium sp. (strain BTAi1 / ATCC BAA-1182): gatB, Aspartyl/glutamyl-tRNA(Asn/Gln) amidotransferase subunit B (A5EKP2; by sequence model)
- Brevibacillus brevis (strain 47 / JCM 6285 / NBRC 100599): gatB, Aspartyl/glutamyl-tRNA(Asn/Gln) amidotransferase subunit B (C0Z4E5; by sequence model)
- Brucella abortus (strain 2308): gatB, Aspartyl/glutamyl-tRNA(Asn/Gln) amidotransferase subunit B (Q2YNL2; by sequence model)
- Brucella abortus (strain S19): gatB, Aspartyl/glutamyl-tRNA(Asn/Gln) amidotransferase subunit B (B2S5D2; by sequence model)
- Brucella abortus biovar 1 (strain 9-941): gatB, Aspartyl/glutamyl-tRNA(Asn/Gln) amidotransferase subunit B (Q57DK8; by sequence model)
- Brucella anthropi (strain ATCC 49188 / DSM 6882 / CCUG 24695 / JCM 21032 / LMG 3331 / NBRC 15819 / NCTC 12168 / Alc 37) (Ochrobactrum anthropi): gatB, Aspartyl/glutamyl-tRNA(Asn/Gln) amidotransferase subunit B (A6X191; by sequence model)
- Brucella canis (strain ATCC 23365 / NCTC 10854 / RM-666): gatB, Aspartyl/glutamyl-tRNA(Asn/Gln) amidotransferase subunit B (A9MAS2; by sequence model)
- Brucella melitensis biotype 1 (strain ATCC 23456 / CCUG 17765 / NCTC 10094 / 16M): gatB, Aspartyl/glutamyl-tRNA(Asn/Gln) amidotransferase subunit B (P64197; by sequence model)
- Brucella melitensis biotype 2 (strain ATCC 23457): gatB, Aspartyl/glutamyl-tRNA(Asn/Gln) amidotransferase subunit B (C0RIN3; by sequence model)
- Brucella ovis (strain ATCC 25840 / 63/290 / NCTC 10512): gatB, Aspartyl/glutamyl-tRNA(Asn/Gln) amidotransferase subunit B (A5VQ81; by sequence model)
- Brucella suis (strain ATCC 23445 / NCTC 10510): gatB, Aspartyl/glutamyl-tRNA(Asn/Gln) amidotransferase subunit B (B0CLM5; by sequence model)
- Brucella suis biovar 1 (strain 1330): gatB, Aspartyl/glutamyl-tRNA(Asn/Gln) amidotransferase subunit B (P64198; by sequence model)
- Burkholderia ambifaria (strain ATCC BAA-244 / DSM 16087 / CCUG 44356 / LMG 19182 / AMMD) (Burkholderia cepacia (strain AMMD)): gatB, Aspartyl/glutamyl-tRNA(Asn/Gln) amidotransferase subunit B (Q0BAV5; by sequence model)
- Burkholderia ambifaria (strain MC40-6): gatB, Aspartyl/glutamyl-tRNA(Asn/Gln) amidotransferase subunit B (B1YPV7; by sequence model)
- Burkholderia cenocepacia (strain ATCC BAA-245 / DSM 16553 / LMG 16656 / NCTC 13227 / J2315 / CF5610) (Burkholderia cepacia (strain J2315)): gatB, Aspartyl/glutamyl-tRNA(Asn/Gln) amidotransferase subunit B (B4E7X7; by sequence model)
- Burkholderia cenocepacia (strain HI2424): gatB, Aspartyl/glutamyl-tRNA(Asn/Gln) amidotransferase subunit B (A0KBH8; by sequence model)
- Burkholderia lata (strain ATCC 17760 / DSM 23089 / LMG 22485 / NCIMB 9086 / R18194 / 383): gatB, Aspartyl/glutamyl-tRNA(Asn/Gln) amidotransferase subunit B (Q39BW4; by sequence model)
- Burkholderia mallei (strain ATCC 23344): gatB, Aspartyl/glutamyl-tRNA(Asn/Gln) amidotransferase subunit B (Q62MR3; by sequence model)
- Burkholderia mallei (strain NCTC 10229): gatB, Aspartyl/glutamyl-tRNA(Asn/Gln) amidotransferase subunit B (A2S8J0; by sequence model)
- Burkholderia mallei (strain NCTC 10247): gatB, Aspartyl/glutamyl-tRNA(Asn/Gln) amidotransferase subunit B (A3MNR7; by sequence model)
- Burkholderia mallei (strain SAVP1): gatB, Aspartyl/glutamyl-tRNA(Asn/Gln) amidotransferase subunit B (A1V775; by sequence model)
- Burkholderia multivorans (strain ATCC 17616 / 249): gatB, Aspartyl/glutamyl-tRNA(Asn/Gln) amidotransferase subunit B (A9AC50; by sequence model)
- Burkholderia orbicola (strain AU 1054): gatB, Aspartyl/glutamyl-tRNA(Asn/Gln) amidotransferase subunit B (Q1BSL3; by sequence model)
- Burkholderia orbicola (strain MC0-3): gatB, Aspartyl/glutamyl-tRNA(Asn/Gln) amidotransferase subunit B (B1K0H6; by sequence model)
- Burkholderia pseudomallei (strain 1106a): gatB, Aspartyl/glutamyl-tRNA(Asn/Gln) amidotransferase subunit B (A3NQ46; by sequence model)
- Burkholderia pseudomallei (strain 1710b): gatB, Aspartyl/glutamyl-tRNA(Asn/Gln) amidotransferase subunit B (Q3JXC0; by sequence model)
- Burkholderia pseudomallei (strain 668): gatB, Aspartyl/glutamyl-tRNA(Asn/Gln) amidotransferase subunit B (A3N4F5; by sequence model)
- Burkholderia pseudomallei (strain K96243): gatB, Aspartyl/glutamyl-tRNA(Asn/Gln) amidotransferase subunit B (Q63YJ8; by sequence model)
- Burkholderia thailandensis (strain ATCC 700388 / DSM 13276 / CCUG 48851 / CIP 106301 / E264): gatB, Aspartyl/glutamyl-tRNA(Asn/Gln) amidotransferase subunit B (Q2T292; by sequence model)
- Burkholderia vietnamiensis (strain G4 / LMG 22486) (Burkholderia cepacia (strain R1808)): gatB, Aspartyl/glutamyl-tRNA(Asn/Gln) amidotransferase subunit B (A4JIS9; by sequence model)
- Caldanaerobacter subterraneus subsp. tengcongensis (strain DSM 15242 / JCM 11007 / NBRC 100824 / MB4) (Thermoanaerobacter tengcongensis): gatB, Aspartyl/glutamyl-tRNA(Asn/Gln) amidotransferase subunit B (Q8RC39; by sequence model)
- Caldicellulosiruptor bescii (strain ATCC BAA-1888 / DSM 6725 / KCTC 15123 / Z-1320) (Anaerocellum thermophilum): gatB, Aspartyl/glutamyl-tRNA(Asn/Gln) amidotransferase subunit B (B9MQ85; by sequence model)
- Caldicellulosiruptor saccharolyticus (strain ATCC 43494 / DSM 8903 / Tp8T 6331): gatB, Aspartyl/glutamyl-tRNA(Asn/Gln) amidotransferase subunit B (A4XHY9; by sequence model)
- Campylobacter curvus (strain 525.92): gatB, Aspartyl/glutamyl-tRNA(Asn/Gln) amidotransferase subunit B (A7GYS1; by sequence model)
- Campylobacter fetus subsp. fetus (strain 82-40): gatB, Aspartyl/glutamyl-tRNA(Asn/Gln) amidotransferase subunit B (A0RP16; by sequence model)
- Campylobacter hominis (strain ATCC BAA-381 / DSM 21671 / CCUG 45161 / LMG 19568 / NCTC 13146 / CH001A): gatB, Aspartyl/glutamyl-tRNA(Asn/Gln) amidotransferase subunit B (A7I1W4; by sequence model)
- Campylobacter jejuni (strain RM1221): gatB, Aspartyl/glutamyl-tRNA(Asn/Gln) amidotransferase subunit B (Q5HTR7; by sequence model)
- Campylobacter jejuni subsp. doylei (strain ATCC BAA-1458 / RM4099 / 269.97): gatB, Aspartyl/glutamyl-tRNA(Asn/Gln) amidotransferase subunit B (A7H2I0; by sequence model)
- Campylobacter jejuni subsp. jejuni serotype O:2 (strain ATCC 700819 / NCTC 11168): gatB, Aspartyl/glutamyl-tRNA(Asn/Gln) amidotransferase subunit B (Q9PN98; by sequence model)
- Campylobacter jejuni subsp. jejuni serotype O:23/36 (strain 81-176): gatB, Aspartyl/glutamyl-tRNA(Asn/Gln) amidotransferase subunit B (A1W0I1; by sequence model)
- Campylobacter jejuni subsp. jejuni serotype O:6 (strain 81116 / NCTC 11828): gatB, Aspartyl/glutamyl-tRNA(Asn/Gln) amidotransferase subunit B (A8FMQ3; by sequence model)
- Candida albicans (strain SC5314 / ATCC MYA-2876) (Yeast): PET112, Glutamyl-tRNA(Gln) amidotransferase subunit B, mitochondrial (Q5A9Z1; by sequence model)
- Candida albicans (strain WO-1) (Yeast): PET112, Glutamyl-tRNA(Gln) amidotransferase subunit B, mitochondrial (C4YE90; by sequence model)
- Candida dubliniensis (strain CD36 / ATCC MYA-646 / CBS 7987 / NCPF 3949 / NRRL Y-17841) (Yeast): PET112, Glutamyl-tRNA(Gln) amidotransferase subunit B, mitochondrial (B9W7X4; by sequence model)
- Candida glabrata (strain ATCC 2001 / BCRC 20586 / JCM 3761 / NBRC 0622 / NRRL Y-65 / CBS 138) (Yeast) (Nakaseomyces glabratus): PET112, Glutamyl-tRNA(Gln) amidotransferase subunit B, mitochondrial (Q6FXR9; by sequence model)
- Candida tropicalis (strain ATCC MYA-3404 / T1) (Yeast): PET112, Glutamyl-tRNA(Gln) amidotransferase subunit B, mitochondrial (C5MFG4; by sequence model)
- Carboxydothermus hydrogenoformans (strain ATCC BAA-161 / DSM 6008 / Z-2901): gatB, Aspartyl/glutamyl-tRNA(Asn/Gln) amidotransferase subunit B (Q3AD35; by sequence model)
- Caulobacter vibrioides (strain ATCC 19089 / CIP 103742 / CB 15) (Caulobacter crescentus): gatB, Aspartyl/glutamyl-tRNA(Asn/Gln) amidotransferase subunit B (Q9A5L1; by sequence model)
- Cellvibrio japonicus (strain Ueda107) (Pseudomonas fluorescens subsp. cellulosa): gatB, Aspartyl/glutamyl-tRNA(Asn/Gln) amidotransferase subunit B (B3PC09; by sequence model)
- Cereibacter sphaeroides (strain ATCC 17023 / DSM 158 / JCM 6121 / CCUG 31486 / LMG 2827 / NBRC 12203 / NCIMB 8253 / ATH 2.4.1.) (Rhodobacter sphaeroides): gatB, Aspartyl/glutamyl-tRNA(Asn/Gln) amidotransferase subunit B (Q3J4Z8; by sequence model)
- Cereibacter sphaeroides (strain ATCC 17025 / ATH 2.4.3) (Rhodobacter sphaeroides): gatB, Aspartyl/glutamyl-tRNA(Asn/Gln) amidotransferase subunit B (A4WX55; by sequence model)
- Cereibacter sphaeroides (strain ATCC 17029 / ATH 2.4.9) (Rhodobacter sphaeroides): gatB, Aspartyl/glutamyl-tRNA(Asn/Gln) amidotransferase subunit B (A3PHJ3; by sequence model)
- Cereibacter sphaeroides (strain KD131 / KCTC 12085) (Rhodobacter sphaeroides): gatB, Aspartyl/glutamyl-tRNA(Asn/Gln) amidotransferase subunit B (B9KMT6; by sequence model)
- Chelativorans sp. (strain BNC1): gatB, Aspartyl/glutamyl-tRNA(Asn/Gln) amidotransferase subunit B (Q11HL0; by sequence model)
- Chlamydia abortus (strain DSM 27085 / S26/3) (Chlamydophila abortus): gatB, Aspartyl/glutamyl-tRNA(Asn/Gln) amidotransferase subunit B (Q5L6I8; by sequence model)
- Chlamydia caviae (strain ATCC VR-813 / DSM 19441 / 03DC25 / GPIC) (Chlamydophila caviae): gatB, Aspartyl/glutamyl-tRNA(Asn/Gln) amidotransferase subunit B (Q823W6; by sequence model)
- Chlamydia felis (strain Fe/C-56) (Chlamydophila felis): gatB, Aspartyl/glutamyl-tRNA(Asn/Gln) amidotransferase subunit B (Q253Q2; by sequence model)
- Chlamydia muridarum (strain MoPn / Nigg): gatB, Aspartyl/glutamyl-tRNA(Asn/Gln) amidotransferase subunit B (Q9PL36; by sequence model)
- Chlamydia pneumoniae (Chlamydophila pneumoniae): gatB, Aspartyl/glutamyl-tRNA(Asn/Gln) amidotransferase subunit B (Q9Z9G6; by sequence model)
- Chlamydia trachomatis serovar A (strain ATCC VR-571B / DSM 19440 / HAR-13): gatB, Aspartyl/glutamyl-tRNA(Asn/Gln) amidotransferase subunit B (Q3KN18; by sequence model)
- Chlamydia trachomatis serovar D (strain ATCC VR-885 / DSM 19411 / UW-3/Cx): gatB, Aspartyl/glutamyl-tRNA(Asn/Gln) amidotransferase subunit B (O84007; by sequence model)
- Chlamydia trachomatis serovar L2 (strain ATCC VR-902B / DSM 19102 / 434/Bu): gatB, Aspartyl/glutamyl-tRNA(Asn/Gln) amidotransferase subunit B (B0B9B1; by sequence model)
- Chlamydia trachomatis serovar L2b (strain UCH-1/proctitis): gatB, Aspartyl/glutamyl-tRNA(Asn/Gln) amidotransferase subunit B (B0BAZ0; by sequence model)
- Chlorobaculum parvum (strain DSM 263 / NCIMB 8327) (Chlorobium vibrioforme subsp. thiosulfatophilum): gatB, Aspartyl/glutamyl-tRNA(Asn/Gln) amidotransferase subunit B (B3QRD6; by sequence model)
- Chlorobaculum tepidum (strain ATCC 49652 / DSM 12025 / NBRC 103806 / TLS) (Chlorobium tepidum): gatB, Aspartyl/glutamyl-tRNA(Asn/Gln) amidotransferase subunit B (Q8KAE8; by sequence model)
- Chlorobium chlorochromatii (strain CaD3): gatB, Aspartyl/glutamyl-tRNA(Asn/Gln) amidotransferase subunit B (Q3APF2; by sequence model)
- Chlorobium limicola (strain DSM 245 / NBRC 103803 / 6330): gatB, Aspartyl/glutamyl-tRNA(Asn/Gln) amidotransferase subunit B (B3EHE8; by sequence model)
- Chlorobium luteolum (strain DSM 273 / BCRC 81028 / 2530) (Pelodictyon luteolum): gatB, Aspartyl/glutamyl-tRNA(Asn/Gln) amidotransferase subunit B (Q3B6H8; by sequence model)
- Chlorobium phaeobacteroides (strain BS1): gatB, Aspartyl/glutamyl-tRNA(Asn/Gln) amidotransferase subunit B (B3EP77; by sequence model)
- Chlorobium phaeobacteroides (strain DSM 266 / SMG 266 / 2430): gatB, Aspartyl/glutamyl-tRNA(Asn/Gln) amidotransferase subunit B (A1BJ58; by sequence model)
- Chloroherpeton thalassium (strain ATCC 35110 / GB-78): gatB, Aspartyl/glutamyl-tRNA(Asn/Gln) amidotransferase subunit B (B3QTR8; by sequence model)
- Chromobacterium violaceum (strain ATCC 12472 / DSM 30191 / JCM 1249 / CCUG 213 / NBRC 12614 / NCIMB 9131 / NCTC 9757 / MK): gatB, Aspartyl/glutamyl-tRNA(Asn/Gln) amidotransferase subunit B (Q7NPY8; by sequence model)
- Citrifermentans bemidjiense (strain ATCC BAA-1014 / DSM 16622 / JCM 12645 / Bem) (Geobacter bemidjiensis): gatB, Aspartyl/glutamyl-tRNA(Asn/Gln) amidotransferase subunit B (B5ED20; by sequence model)
- Clavibacter michiganensis subsp. michiganensis (strain NCPPB 382): gatB, Aspartyl/glutamyl-tRNA(Asn/Gln) amidotransferase subunit B (A5CQV0; by sequence model)
- Clavibacter sepedonicus (Clavibacter michiganensis subsp. sepedonicus): gatB, Aspartyl/glutamyl-tRNA(Asn/Gln) amidotransferase subunit B (B0RGB2; by sequence model)
- Clavispora lusitaniae (strain ATCC 42720) (Yeast) (Candida lusitaniae): PET112, Glutamyl-tRNA(Gln) amidotransferase subunit B, mitochondrial (C4Y459; by sequence model)
- Clostridium acetobutylicum (strain ATCC 824 / DSM 792 / JCM 1419 / IAM 19013 / LMG 5710 / NBRC 13948 / NRRL B-527 / VKM B-1787 / 2291 / W): gatB2, Aspartyl/glutamyl-tRNA(Asn/Gln) amidotransferase subunit B-2 (Q97EX9; by sequence model); gatB1, Aspartyl/glutamyl-tRNA(Asn/Gln) amidotransferase subunit B-1 (Q97FQ8; by sequence model)
- Clostridium beijerinckii (strain ATCC 51743 / NCIMB 8052) (Clostridium acetobutylicum): gatB, Aspartyl/glutamyl-tRNA(Asn/Gln) amidotransferase subunit B (A6LVB6; by sequence model)
- Clostridium botulinum (strain 657 / Type Ba4): gatB, Aspartyl/glutamyl-tRNA(Asn/Gln) amidotransferase subunit B (C3KU96; by sequence model)
- Clostridium botulinum (strain ATCC 19397 / Type A): gatB, Aspartyl/glutamyl-tRNA(Asn/Gln) amidotransferase subunit B (A7FYL2; by sequence model)
- Clostridium botulinum (strain Alaska E43 / Type E3): gatB, Aspartyl/glutamyl-tRNA(Asn/Gln) amidotransferase subunit B (B2UZ27; by sequence model)
- Clostridium botulinum (strain Eklund 17B / Type B): gatB, Aspartyl/glutamyl-tRNA(Asn/Gln) amidotransferase subunit B (B2TJ00; by sequence model)
- Clostridium botulinum (strain Hall / ATCC 3502 / NCTC 13319 / Type A): gatB, Aspartyl/glutamyl-tRNA(Asn/Gln) amidotransferase subunit B (A5I6Z2; by sequence model)
- Clostridium botulinum (strain Kyoto / Type A2): gatB, Aspartyl/glutamyl-tRNA(Asn/Gln) amidotransferase subunit B (C1FLD8; by sequence model)
- Clostridium botulinum (strain Langeland / NCTC 10281 / Type F): gatB, Aspartyl/glutamyl-tRNA(Asn/Gln) amidotransferase subunit B (A7GIK1; by sequence model)
- Clostridium botulinum (strain Loch Maree / Type A3): gatB, Aspartyl/glutamyl-tRNA(Asn/Gln) amidotransferase subunit B (B1L1G8; by sequence model)
- Clostridium botulinum (strain Okra / Type B1): gatB, Aspartyl/glutamyl-tRNA(Asn/Gln) amidotransferase subunit B (B1INF6; by sequence model)
- Clostridium kluyveri (strain ATCC 8527 / DSM 555 / NBRC 12016 / NCIMB 10680 / K1): gatB, Aspartyl/glutamyl-tRNA(Asn/Gln) amidotransferase subunit B (A5N2W5; by sequence model)
- Clostridium kluyveri (strain NBRC 12016): gatB, Aspartyl/glutamyl-tRNA(Asn/Gln) amidotransferase subunit B (B9DWL7; by sequence model)
- Clostridium novyi (strain NT): gatB, Aspartyl/glutamyl-tRNA(Asn/Gln) amidotransferase subunit B (A0Q2P9; by sequence model)
- Clostridium tetani (strain Massachusetts / E88): gatB, Aspartyl/glutamyl-tRNA(Asn/Gln) amidotransferase subunit B (Q891I2; by sequence model)
- Coprothermobacter proteolyticus (strain ATCC 35245 / DSM 5265 / OCM 4 / BT): gatB, Aspartyl/glutamyl-tRNA(Asn/Gln) amidotransferase subunit B (B5Y6U9; by sequence model)
- Corynebacterium diphtheriae (strain ATCC 700971 / NCTC 13129 / Biotype gravis): gatB, Aspartyl/glutamyl-tRNA(Asn/Gln) amidotransferase subunit B (P61342; by sequence model)
- Corynebacterium efficiens (strain DSM 44549 / YS-314 / AJ 12310 / JCM 11189 / NBRC 100395): gatB, Aspartyl/glutamyl-tRNA(Asn/Gln) amidotransferase subunit B (Q8FPY5; by sequence model)
- Corynebacterium glutamicum (strain ATCC 13032 / DSM 20300 / JCM 1318 / BCRC 11384 / CCUG 27702 / LMG 3730 / NBRC 12168 / NCIMB 10025 / NRRL B-2784 / 534): gatB, Aspartyl/glutamyl-tRNA(Asn/Gln) amidotransferase subunit B (Q8NR05; by sequence model)
- Corynebacterium glutamicum (strain R): gatB, Aspartyl/glutamyl-tRNA(Asn/Gln) amidotransferase subunit B (A4QDM0; by sequence model)
- Corynebacterium jeikeium (strain K411): gatB, Aspartyl/glutamyl-tRNA(Asn/Gln) amidotransferase subunit B (Q4JUN0; by sequence model)
- Coxiella burnetii (strain CbuG_Q212) (Coxiella burnetii (strain Q212)): gatB, Aspartyl/glutamyl-tRNA(Asn/Gln) amidotransferase subunit B (B6IZ24; by sequence model)
- Coxiella burnetii (strain CbuK_Q154) (Coxiella burnetii (strain Q154)): gatB, Aspartyl/glutamyl-tRNA(Asn/Gln) amidotransferase subunit B (B6J4H6; by sequence model)
- Coxiella burnetii (strain Dugway 5J108-111): gatB, Aspartyl/glutamyl-tRNA(Asn/Gln) amidotransferase subunit B (A9KBI1; by sequence model)
- Coxiella burnetii (strain RSA 331 / Henzerling II): gatB, Aspartyl/glutamyl-tRNA(Asn/Gln) amidotransferase subunit B (A9N8Z5; by sequence model)
- Coxiella burnetii (strain RSA 493 / Nine Mile phase I): gatB, Aspartyl/glutamyl-tRNA(Asn/Gln) amidotransferase subunit B (Q83BM8; by sequence model)
- Crocosphaera subtropica (strain ATCC 51142 / BH68) (Cyanothece sp. (strain ATCC 51142)): gatB, Aspartyl/glutamyl-tRNA(Asn/Gln) amidotransferase subunit B (B1WYK7; by sequence model)
- Cryptococcus deneoformans (strain JEC21 / ATCC MYA-565) (Cryptococcus neoformans var. neoformans serotype D): CNG00570, Glutamyl-tRNA(Gln) amidotransferase subunit B, mitochondrial (Q5KEG8; by sequence model)
- Culex quinquefasciatus (Southern house mosquito) (Culex pungens): CPIJ001717, Glutamyl-tRNA(Gln) amidotransferase subunit B, mitochondrial (B0W3H3; by sequence model)
- Cupriavidus metallidurans (strain ATCC 43123 / DSM 2839 / NBRC 102507 / CH34) (Ralstonia metallidurans): gatB, Aspartyl/glutamyl-tRNA(Asn/Gln) amidotransferase subunit B (Q1LSE4; by sequence model)
- Cupriavidus necator (strain ATCC 17699 / DSM 428 / KCTC 22496 / NCIMB 10442 / H16 / Stanier 337) (Ralstonia eutropha): gatB, Aspartyl/glutamyl-tRNA(Asn/Gln) amidotransferase subunit B (Q0KFG1; by sequence model)
- Cupriavidus pinatubonensis (strain JMP 134 / LMG 1197) (Cupriavidus necator (strain JMP 134)): gatB, Aspartyl/glutamyl-tRNA(Asn/Gln) amidotransferase subunit B (Q477I0; by sequence model)
- Cupriavidus taiwanensis (strain DSM 17343 / BCRC 17206 / CCUG 44338 / CIP 107171 / LMG 19424 / R1) (Ralstonia taiwanensis (strain LMG 19424)): gatB, Aspartyl/glutamyl-tRNA(Asn/Gln) amidotransferase subunit B (B2AG22; by sequence model)
- Cutibacterium acnes (strain DSM 16379 / KPA171202) (Propionibacterium acnes): gatB, Aspartyl/glutamyl-tRNA(Asn/Gln) amidotransferase subunit B (Q6A8P4; by sequence model)
- Danio rerio (Zebrafish) (Brachydanio rerio): gatb, Glutamyl-tRNA(Gln) amidotransferase subunit B, mitochondrial (Q7T010; by sequence model)
- Debaryomyces hansenii (strain ATCC 36239 / CBS 767 / BCRC 21394 / JCM 1990 / NBRC 0083 / IGC 2968) (Yeast) (Torulaspora hansenii): PET112, Glutamyl-tRNA(Gln) amidotransferase subunit B, mitochondrial (Q6BT30; by sequence model)
- Dechloromonas aromatica (strain RCB): gatB, Aspartyl/glutamyl-tRNA(Asn/Gln) amidotransferase subunit B (Q47JV2; by sequence model)
- Dehalococcoides mccartyi (strain ATCC BAA-2266 / KCTC 15142 / 195) (Dehalococcoides ethenogenes (strain 195)): gatB, Aspartyl/glutamyl-tRNA(Asn/Gln) amidotransferase subunit B (Q3Z6A1; by sequence model)
- Dehalococcoides mccartyi (strain CBDB1): gatB, Aspartyl/glutamyl-tRNA(Asn/Gln) amidotransferase subunit B (Q3ZW41; by sequence model)
- Deinococcus deserti (strain DSM 17065 / CIP 109153 / LMG 22923 / VCD115): gatB, Aspartyl/glutamyl-tRNA(Asn/Gln) amidotransferase subunit B (C1CZY8; by sequence model)
- Deinococcus radiodurans (strain ATCC 13939 / DSM 20539 / JCM 16871 / CCUG 27074 / LMG 4051 / NBRC 15346 / NCIMB 9279 / VKM B-1422 / R1): gatB, Aspartyl/glutamyl-tRNA(Asn/Gln) amidotransferase subunit B (Q9RRD7; by sequence model)
- Desulfatibacillum aliphaticivorans: gatB, Aspartyl/glutamyl-tRNA(Asn/Gln) amidotransferase subunit B (B8FJV3; by sequence model)
- Desulfotalea psychrophila (strain LSv54 / DSM 12343): gatB, Aspartyl/glutamyl-tRNA(Asn/Gln) amidotransferase subunit B (Q6AQD0; by sequence model)
- Desulfovibrio desulfuricans (strain ATCC 27774 / DSM 6949 / MB): gatB, Aspartyl/glutamyl-tRNA(Asn/Gln) amidotransferase subunit B (B8J0A8; by sequence model)
- Dichelobacter nodosus (strain VCS1703A): gatB, Aspartyl/glutamyl-tRNA(Asn/Gln) amidotransferase subunit B (A5EW27; by sequence model)
- Dictyostelium discoideum (Social amoeba): DDB_G0268776, Glutamyl-tRNA(Gln) amidotransferase subunit B, mitochondrial (Q55ER8; by sequence model)
- Dinoroseobacter shibae (strain DSM 16493 / NCIMB 14021 / DFL 12): gatB, Aspartyl/glutamyl-tRNA(Asn/Gln) amidotransferase subunit B (A8LI95; by sequence model)
- Drosophila melanogaster (Fruit fly): GatB, Glutamyl-tRNA(Gln) amidotransferase subunit B, mitochondrial (Q9VCD0; by sequence model)
- Ectopseudomonas mendocina (strain ymp) (Pseudomonas mendocina): gatB, Aspartyl/glutamyl-tRNA(Asn/Gln) amidotransferase subunit B (A4XQK5; by sequence model)
- Ehrlichia canis (strain Jake): gatB, Aspartyl/glutamyl-tRNA(Asn/Gln) amidotransferase subunit B (Q3YSJ0; by sequence model)
- Ehrlichia chaffeensis (strain ATCC CRL-10679 / Arkansas): gatB, Aspartyl/glutamyl-tRNA(Asn/Gln) amidotransferase subunit B (Q2GG24; by sequence model)

These participants make up RHEA:57908: L-glutamyl-tRNA(Gln) + ATP = 5-phospho-L-glutamyl-tRNA(Gln) + ADP
Cross-references: MetaCyc RXN-20082
Comment: RHEA:57908 part of RHEA:17521 (part 1 of 3)
